Automatic matches of the figure's words to Homo sapiens gene names (unchecked): BAD, PDK1, TSC2, TSC1, MTOR, PTEN, FOXO1
Automatic matches of the figure's words to Mus musculus gene names (unchecked): Bad, Pdk1, Tsc2, Tsc1, Mtor, Pten, Foxo1

Caption: PI3K/Akt signaling pathway; PIP2, phosphatidylinositol 4, 5-bisphosphate; PTEN, phosphatase and tensin homolog deleted on chromosome 10; PDK1, 3-phosphoinositide-dependent kinase 1; PP2A, protein phosphatase 2A; BAD, BCL2 associated agonist of cell death; GLUT4, glucose transporter type 4; GPCRs, G-protein-coupled receptors; TSC, tuberous sclerosis complex; FOXO1, forkhead box O1 protein; NO, nitric oxide.
Paper: Targeting PI3K/Akt/mTOR Pathway by Different Flavonoids: A Cancer Chemopreventive Approach. Torki A. Zughaibi, et al. Int J Mol Sci. 2021 Nov;22(22):12455. PMC8621356, F2
Pathway figure: Targeting PI3K/Akt/mTOR Pathway by Different Flavonoids: A Cancer Chemopreventive Approach
